Pathway: N(7)-methylguanine-tRNA biosynthesis
Organism: Chlamydia trachomatis serovar A (strain ATCC VR-571B / DSM 19440 / HAR-13)

Class: tRNA modification

Member: tRNA (guanine-N(7)-)-methyltransferase, gene trmB (CTA_0903), UniProt Q3KKL0, EC 2.1.1.33
  guanosine(46) in tRNA + S-adenosyl-L-methionine = N(7)-methylguanosine(46) in tRNA + S-adenosyl-L-homocysteine [RHEA:42708]
  Function: Catalyzes the formation of N(7)-methylguanine at position 46 (m7G46) in tRNA.
  Evidence for the pathway: by sequence model
